Text mining of the figure suggests these Homo sapiens genes: TNF, IL1A, IL1B, IL6, HPSE, GLYAT, CREB1, CREB3, CREB5, CREB3L1, CREB3L2, CREB3L3, CREB3L4, CREM, ATF1, ATF2, NTRK2, BDNF, BDNF-AS, RASA1, RGS6

Caption: Mechanisms associated with depression pathogenesis. Elevated MAO‐A expression and decreased levels of 5‐HT and NE are considered major pathogenic factors for depression. After the body suffers from physiological or psychological stress, the HPA axis can be activated, leading to cascade effects. The hypothalamus secretes CRH, which stimulates the pituitary gland to release ACTH, subsequently triggering the adrenal cortex to release the final product COR. The decrease of BBB permeability may facilitate the entry of peripheral inflammatory factors into the CNS, leading to increased microglial activation. Depression is characterized by decreased neurogenesis in the hippocampus and altered synaptic remodeling across various brain regions, including the PFC. Empirically dependent synaptic remodeling and dendritic spine formation are affected by chronic stress and regulated via multiple signaling pathways, including BDNF. Mitochondrial dysfunction aggravates cell damage caused by oxidative stress. The imbalance of intestinal flora aggravates peripheral inflammation and may contribute to depression by affecting the neurotrophic factor pathway. Gap junction dysfunction in astrocytes, especially the decreased level of connexin43 protein, may be involved in depression pathogenesis and has the potential to become a new target for the treatment of depression. 5‐HT, serotonin; ACTH, adrenocorticotropic hormone; BBB, blood‐brain barrier; BDNF, brain‐derived neurotrophic factor; CNS, central nervous system; COR, cortisol; CRH, corticotropin‐releasing hormone; MAO‐A, type A monoamine oxidase; NE, norepinephrine; PFC, prefrontal cortex
Paper: Ginsenoside Rg1: A Neuroprotective Natural Dammarane‐Type Triterpenoid Saponin With Anti‐Depressive Properties. Dong Han, et al. CNS Neurosci Ther. 2024 Dec;30(12). PMC11621566, F4
Pathway figure: Mechanisms associated with depression pathogenesis
